MNXR170819: reaction in the MetaNetX namespace

Reaction: reduced [NADPH--hemoprotein reductase] + abieta-7,13-dien-18-al + O2 = oxidized [NADPH--hemoprotein reductase] + abieta-7,13-dien-18-oate + H2O
Not balanced or not checked.
Compounds:
- reduced [NADPH--hemoprotein reductase] (MNXM1090405; rheaG:11964)
- abieta-7,13-dien-18-al (MNXM490943; chebi:29509), C20H30O, charge 0, SMILES CC(C)C1=CC2=CC[C@@H]3[C@](C)(CCC[C@@]3(C)C=O)[C@H]2CC1
- O2 (MNXM735438; chebi:15379), O2, charge 0, SMILES O=O
- oxidized [NADPH--hemoprotein reductase] (MNXM1090406; rheaG:11965)
- abieta-7,13-dien-18-oate (MNXM733987; chebi:35680), C20H29O2, charge -1, SMILES CC(C)C1=CC2=CC[C@@H]3[C@](C)(CCC[C@@]3(C)C(=O)[O-])[C@H]2CC1
- H2O (WATER; mnx:WATER), H2O, charge 0, SMILES [H]O[H]

The same reaction in each source database:
- Rhea 56928: abieta-7,13-dien-18-al + reduced [NADPH--hemoprotein reductase] + O2 = abieta-7,13-dien-18-oate + oxidized [NADPH--hemoprotein reductase] + H2O + 2 H(+)
